Postulated mechanism for ceramide dependent regulation of G-CSF signaling in BMCs
Role of ceramide synthase 2 in G-CSF signaling and G-CSF-R translocation into detergent-resistant membranes. Jennifer Kurz, et al. Sci Rep. 2019;9:747. PMC6345911, Figure 7

Postulated mechanism for ceramide dependent regulation of G-CSF signaling in BMCs. In WT cells, G-CSF leads to the translocation and activation of G-CSF-R followed by the phosphorylation of Lyn kinase and of STAT3. This ultimately results in the expression of CXCR2 and its translocation into DRMs. Furthermore, G-CSF leads to downregulation of ceramides (CerS2 WT) and to upregulation of glycosylated very long chain ceramides in the plasma membrane. In CerS2 null cells, G-CSF did not induce the translocation of the G-CSF-R or the phosphorylation of Lyn, while the expression of CXCR2 was impaired. Moreover, due to the lack of CerS2, G-CSF induces upregulation of glycosylated long chain ceramides, leading to an altered lipid composition of the plasma membrane of CerS2 null cells in comparison to WT cells. In CerS6 null cells, G-CSF signaling and membrane composition is comparable to that in WT cells. The diagram of the displayed pathway was created using Biomedical-PPT-Toolkit-Suite (motifolio.com).

Possible Homo sapiens genes, matched automatically to the figure's text: CERS2, CXCL2, CXCR2, LYN, JAK2, STAT3
